C5a-C7a:C6a+*-*+O7a:C1a+O5a-C1a+O6a
KEGG reaction class RC02745 (atom-type changes at the reaction centre, the different atoms and the matched atoms)

## Substrate-product pairs
* Pyruvate / Acetyl phosphate

## Reactions
* Pyruvate + Orthophosphate + Oxygen <=> Acetyl phosphate + Hydrogen peroxide + CO2 (R00207)

## Pathways
* Pyruvate metabolism (rn00620)
* Metabolic pathways (rn01100)

## Orthologs
* pyruvate oxidase [EC:1.2.3.3] (K00158)
